Caffeoquinone
KEGG compound C16828
Also called: Caffeic acid quinone

Properties
  Formula: C9H6O4
  Exact mass: 178.0266
  Mol weight: 178.14

Reactions
  4-Coumarate + Oxygen + Caffeate <=> Caffeate + H2O + Caffeoquinone (R02950, EC 1.14.18.1)

Cross-references
  PubChem: 96023352
  ChEBI: 133316
  NIKKAJI: J39.014C
